Akr1d1 (MGI:MGI:2384785)
Organism: Mus musculus
Type: Gene Ontology causal activity model

Annotated activities:
- Akr1d1 has 3-oxo-5-beta-steroid 4-dehydrogenase activity [sequence orthology: GO_REF:0000008]
- Akr1d1 acts causally upstream of or within bile acid biosynthetic process [sequence orthology: GO_REF:0000008]